A drug

Properties
  Formula: C16H21NO3. HBr
  Exact mass: 355.0783
  Mol weight: 356.25

Efficacy
  Mydriatic, Muscarinic acetylcholine receptor antagonist

Targets
  muscarinic cholinergic receptor antagonist [HSA:1128 1129 1131 1132
  1133]

Pathways of the targets
  Neuroactive ligand-receptor interaction (hsa04080)
  Cholinergic synapse (hsa04725)

Interactions
  Drug interaction

Class
  Neuropsychiatric agent
  DG01491  Muscarinic cholinergic receptor antagonist

Name of this drug: Homatropine hydrobromide (JP19/USP)
KEGG drug D01004
Also called: Isopto homatropine (TN)

Classification
  Anatomical Therapeutic Chemical (ATC) classification > S SENSORY ORGANS > S01 OPHTHALMOLOGICALS > S01F MYDRIATICS AND CYCLOPLEGICS > S01FA Anticholinergics > S01FA05 Homatropine
  Drug groups > Neuropsychiatric agent > DG01491  Muscarinic cholinergic receptor antagonist > DG01142  Homatropine
  Target-based classification of drugs > G Protein-coupled receptors > Rhodopsin family > Acetylcholine (muscarinic) > CHRM
  Drugs listed in the Japanese Pharmacopoeia > Chemicals

Comment
  Tropane derivative
  ATC code: S01FA05
  Chemical structure group: DG01142

Cross-references
  CAS: 51-56-9
  PubChem: 7848067
  ChEBI: 5748
  LigandBox: D01004
  J-GLOBAL: J237.403J
